glycyl-L-proline(out) + H(+)(out) = glycyl-L-proline(in) + H(+)(in)
Rhea reaction RHEA:64428

Participants:
- glycyl-L-proline [Gly-Pro zwitterion] (outside): CHEBI:73779; formula C7H12N2O3, charge 0; SMILES [NH3+]CC(=O)N1CCC[C@H]1C(=O)[O-]
- H(+) [hydron] (outside): CHEBI:15378; formula H, charge 1; SMILES [H+]
- glycyl-L-proline [Gly-Pro zwitterion] (inside): CHEBI:73779; formula C7H12N2O3, charge 0; SMILES [NH3+]CC(=O)N1CCC[C@H]1C(=O)[O-]
- H(+) [hydron] (inside): CHEBI:15378; formula H, charge 1; SMILES [H+]
Reaction SMILES (left to right): [NH3+]CC(=O)N1CCC[C@H]1C(=O)[O-].[H+]>>[NH3+]CC(=O)N1CCC[C@H]1C(=O)[O-].[H+]
Status: approved, transport across a membrane, chemically balanced.
Specific form of: a dipeptide(out) + H(+)(out) = a dipeptide(in) + H(+)(in) (RHEA:64392)

Enzymes curated in Swiss-Prot (5 proteins, 5 organisms):
- Homo sapiens (Human): SLC15A1, Solute carrier family 15 member 1 (P46059; physiological direction left-to-right; experimental; PMID:7896779)
- Canis lupus familiaris (Dog) (Canis familiaris): SLC15A1, Solute carrier family 15 member 1 (Q8WMX5; physiological direction left-to-right; by similarity)
- Mus musculus (Mouse): Slc15a1, Solute carrier family 15 member 1 (Q9JIP7; physiological direction left-to-right; by similarity)
- Oryctolagus cuniculus (Rabbit): SLC15A1, Solute carrier family 15 member 1 (P36836; physiological direction left-to-right; by similarity)
- Rattus norvegicus (Rat): Slc15a1, Solute carrier family 15 member 1 (P51574; physiological direction left-to-right; by similarity)

Literature: PMID:7896779
